Overview of the role of pioglitazone activated PPARG and ROCK inhibition on survival of dissociated single hPSCs
The Synergistic Enhancement of Cloning Efficiency in Individualized Human Pluripotent Stem Cells by Peroxisome Proliferative-activated Receptor-γ (PPARγ) Activation and Rho-associated Kinase (ROCK) Inhibition. Nasim-Sadat Kajabadi, et al. J Biol Chem. 2015 Oct 23;290(43):26303-26313. PMC4646278, F8

Overview of the role of pioglitazone activated PPARγ and ROCK inhibition on survival of dissociated single hPSCs. Y-27632 inhibited the Rho/Rock signaling pathway, which was activated after hPSCs dissociation. This suppression led to up-regulation of the PPARγ protein. Pioglitazone (Pio)-activated PPARγ exerted its role by inhibition of GSK3β and increased membranous β-catenin. The mechanism of E-cadherin protein up-regulation after co-treatment with Y-27632 and pioglitazone remains unclear. Black lines show the role of the ROCK inhibitor as previously reported (, ). PIP5K regulates the cytoskeleton (). Red lines indicate new pathways found in this study. Only pioglitazone did not lead to colony formation. The dotted lines show through unknown mechanism. It seems that pioglitazone-activated PPARγ and ROCK inhibition interact synergistically in the survival of dissociated single hPSCs. The APC protein (adenomatous polyposis coli) controls β-catenin concentrations and interacts with E-cadherin, which are involved in cell adhesion.

Automatic matches of the figure's words to Homo sapiens gene names (unchecked): CTNNB1, RHOA, GSK3B, CDH1
